A compound

[Properties]
Formula: C16H19O8SR

[Reactions]
7,9,12-Octaketide intermediate 1 + NADPH + H+ <=> this compound + NADP+ (R09262, EC 1.1.1.-)
this compound <=> 7,9,12-Octaketide intermediate 3 + 2 H2O (R09265, EC 4.2.1.-)

[Pathways]
Biosynthesis of type II polyketide backbone (map01056)
Metabolic pathways (map01100)
Biosynthesis of secondary metabolites (map01110)

[Modules]
Type II polyketide backbone biosynthesis, acyl-CoA + malonyl-CoA => polyketide (M00778)

The compound described above: 7,9,12-Octaketide intermediate 2
KEGG compound C18328

[Comment]
Generic compound in reaction hierarchy

[Cross-references]
PubChem: 124489002
